Automatic matches of the figure's words to Homo sapiens gene names (unchecked): CDC45, RFX3, ENTPD7, FLNA, NUP98, MELK, ABCC3, LGMN, FOXO3, VEGFA, MMP2, FOXM1, SKA3

Caption: CircRNAs responsible for upregulation of glioblastoma growth: A schematic representation of the circRNAs involved in the regulation of glioma cell proliferation, migration, and invasion, among other functions. Numerous known circRNAs operate as miRNA sponges, subsequently increasing the amount of expression of the appropriate target gene. These target genes or proteins further influence downstream factors involved in cancer signaling pathways by functioning as transcription factors or regulatory proteins, as well as through other mechanisms. CircRNAs such as circ-CDC45, circ-0029426, circ-ENTPD7, circ-FLNA, hsa-circ-0076248, circ-0006168, circ-ABCC3, circ-LGMN, circ-FOXO3, hsa-circ-0005114, circ-0074027, circ-SKA3, circ-0001801, Circ-FOXM1, circ-NF1, circ-MELK, circ-NUP98, circ-ATXN1, circ-ARF1, circ-RFX3, and circ-PIK3C2A are responsible for the up-regulation of glioblastoma growth through different pathways including those of the IGF1R/Ras/Erk, Wnt/β-catenin, MMP2/VEGFA, PI3K/AKT, and FOXM1. For example, circ-RFX3 activates the Wnt/β-catenin pathway through miR-587.
Paper: Role of Circular RNA in Brain Tumor Development. Swalih P. Ahmed, et al. Cells. 2022 Jul;11(14):2130. PMC9315629, F4
Pathway figure: Circular RNA in Brain Tumor Development
